Downstream components of ERK in SCN neurons
Diverse Roles for MAPK Signaling in Circadian Clocks. Charles S. Goldsmith, et al. Adv Genet. ;84:1-39. PMC4437509, Figure 1.5

Downstream components of ERK in SCN neurons. Activated ERK can signal through various downstream components in the SCN. The intermediate kinases RSK-1 and MSK-1 are activated by ERK after light stimulus. Also, ERK signals through the mTOR/ p70 RSK pathway to putatively regulate translation of target genes. Finally, ERK activates the CREB and Elk-1 transcription factors to induce the expression of the immediate early genes in response to light stimulus. Rhythmicity in the activity of a protein is indicated by a red sine wave.

Possible Homo sapiens genes, matched automatically to the figure's text: MTOR, ELK1, PER1, CLOCK, BMAL1
